EC 1.14.13.101: senecionine N-oxygenase (BRENDA)
Synonyms: GgPNO, oxygenase, senecionine N-, PA N-oxygenase, PNO, senecionine monooxygenase (N-oxide-forming), senecionine N-oxygenase, SNO, TjSNO
KEGG pathways: Biosynthesis of secondary metabolites; Tropane, piperidine and pyridine alkaloid biosynthesis
MetaCyc pathways: senecionine N-oxide biosynthesis

Protein in Zonocerus variegatus: studied in [Lindigkeit 1997, Wang 2012]; fmoa (L0N8F3), pno (L0N8S9) [Kubitza 2018]
Natural substrates and products in Zonocerus variegatus: senecionine + NADPH + H+ + O2; comment, then products: most efficient substrate senecionine N-oxide + NADP+ + H2O [Wang 2012]; seneciphylline + NADPH + H+ + O2; comment, then products: second best substrate seneciphylline N-oxide + NADP+ + H2O [Wang 2012]; senecionine + NADPH + H+ + O2 -> senecionine N-oxide + NADP+ + H2O [Kubitza 2018]
Substrates and products in Zonocerus variegatus: atropine + NADPH + H+ + O2 -> atropine N-oxide + NADP+ + H2O [Wang 2012]; axillaridine + NADPH + H+ + O2 -> axillaridine N-oxide + NADP+ + H2O [Wang 2012]; axillarine + NADPH + H+ + O2 -> axillarine N-oxide + NADP+ + H2O [Wang 2012]; cysteamine + NADPH + H+ + O2 -> cysteamine N-oxide + NADP+ + H2O [Wang 2012]; heliotrine + NADPH + H+ + O2 -> heliotrine N-oxide + NADP+ + H2O [Wang 2012]; indicine + NADPH + H+ + O2 -> indicine N-oxide + NADP+ + H2O [Wang 2012]; monocrotaline + NADPH + H+ + O2 -> monocrotaline N-oxide + NADP+ + H2O [Wang 2012]; no activity with senkirkine, heliotridine, supinidine, ephedrine, dimethylaniline, L-cysteine, hydroxylamine, and glutathione; products: (not stated) [Wang 2012]; nicotine + NADPH + H+ + O2 -> nicotine N-oxide + NADP+ + H2O [Wang 2012]; phalaenopsine + NADPH + H+ + O2 -> phalaenopsine N-oxide + NADP+ + H2O [Wang 2012]; retronecine + NADPH + H+ + O2 -> retronecine N-oxide + NADP+ + H2O [Wang 2012]; retrorsine + NADPH + H+ + O2 -> retrorsine N-oxide + NADP+ + H2O [Wang 2012]; rinderine + NADPH + H+ + O2 -> rinderine N-oxide + NADP+ + H2O [Wang 2012]; sarracine + NADPH + H+ + O2 -> sarracine N-oxide + NADP+ + H2O [Wang 2012]; senecionine + NADPH + H+ + O2 most efficient substrate; products: senecionine N-oxide + NADP+ + H2O [Wang 2012]; seneciphylline + NADPH + H+ + O2 second best substrate; products: seneciphylline N-oxide + NADP+ + H2O [Wang 2012]; senecivernine + NADPH + H+ + O2 -> senecivernine N-oxide + NADP+ + H2O [Wang 2012]; class B FMOs such as those from Zonocerus variegatus consist of two domains, each of which contains a dinucleotide-binding domain in the form of a Rossmann fold, which is responsible for cofactor binding. In its native state, oxidized FAD is tightly bound to the enzyme as a prosthetic group. NADPH is recruited as a co-substrate and transfers reducing equivalents to FAD. Upon the reaction of reduced FAD by molecular oxygen, a C4a-hydroperoxy-FAD intermediate is formed. This intermediate is capable of inserting one O atom into a substrate compound and ends up as C4a-hydroxy-FAD, which may then release the second O atom as part of a water molecule, restoring the oxidized FAD cofactor. A cocked-gun mechanism has been proposed for the reaction cycle of FMOs, meaning that the activated C4a-hydroperoxy-FAD intermediate can be stabilized within the enzyme until a substrate accesses the active site and is then immediately oxygenated. The presence of NADP+ seems to be crucial for the stabilization of this intermediate and therefore it has to remain bound to the enzyme throughout the whole catalytic cycle, making it the last compound to be released from the enzyme. NADP+ binding structure analysis, overview. The NADP+ cofactor is bound to the GXGXXG motif (residues 191-196) of the smaller structural domain in an extended conformation via hydrogen bonds to its diphosphate moiety. The 2'-phosphate of NADP+ is coordinated by Lys223 and His351. Interactions between the nicotinamide moiety and Phe64 and Arg398 as well as between the ribose moiety and Asn66 further support the binding and positioning of the cofactor. In comparison to the ZvPNO-FAD complex, the presence of NADP+ leads to a small conformational change of helix alpha4 such that it provides additional cofactor stabilization by interactions between a positive partial charge of the helix dipole and the diphosphate of NADP+. The conformational change in the preceding loop region is caused by a flipping alanine, which reduces steric hindrance when binding the NADP+ cofactor. The ribose moiety of NADP+ and Asn66 are supposed to coordinate molecular oxygen and stabilize the C4a-hydroperoxy-FAD intermediate [Kubitza 2018]
Substrates and products in Zonocerus variegatus: class B FMOs such as those from Zonocerus variegatus consist of two domains, each of which contains a dinucleotide-binding domain in the form of a Rossmann fold, which is responsible for cofactor binding. In its native state, oxidized FAD is tightly bound to the enzyme as a prosthetic group. NADPH is recruited as a co-substrate and transfers reducing equivalents to FAD. Upon the reaction of reduced FAD by molecular oxygen, a C4a-hydroperoxy-FAD intermediate is formed. This intermediate is capable of inserting one O atom into a substrate compound and ends up as C4a-hydroxy-FAD, which may then release the second O atom as part of a water molecule, restoring the oxidized FAD cofactor. A cocked-gun mechanism has been proposed for the reaction cycle of FMOs, meaning that the activated C4a-hydroperoxy-FAD intermediate can be stabilized within the enzyme until a substrate accesses the active site and is then immediately oxygenated. The presence of NADP+ seems to be crucial for the stabilization of this intermediate and therefore it has to remain bound to the enzyme throughout the whole catalytic cycle, making it the last compound to be released from the enzyme. The ribose moiety of NADP+ and Asn66 are supposed to coordinate molecular oxygen and stabilize the C4a-hydroperoxy-FAD intermediate [Kubitza 2018]
Cofactors in Zonocerus variegatus: NADPH [Wang 2012, Kubitza 2018]; FAD [Kubitza 2018]; FAD (binding structure analysis, overview) [Kubitza 2018]
Function in Zonocerus variegatus: evolution (during evolution, different insect lineages have developed specialized FMOs, pyrrolizidine alkaloid N-oxygenases (PNOs), as a counterstrategy to cope with pyrrolizidine alkaloids (PAs), which are toxic compounds that are produced by certain angiosperm species as part of their chemical defence against herbivores. PAs are produced by plants in their nontoxic polar N-oxide form. Isonzyme ZvPNO belongs to the flavin-dependent monooxygenases (FMOs), it is a member of class B (of six different FMO subclasses, A-F) within the family of flavin-dependent monooxygenases that originates from a more highly developed organism than yeast. Despite the differences in sequence between family members, their overall structure is very similar. PA N-oxygenases are the only functionally characterized FMOs found to date in insects) [Kubitza 2018]; FMO isozymes' structure analysis and comparisons, overview. Based on initial docking experiments with the crystal structure of ZvPNO and different PA substrates, Tyr307 is identified as the most promising part of the binding pocket, potentially forming hydrogen bonds to a variety of PA substrates. Additionally, when comparing the crystal structures of ZvPNO with a homology model of ZvFMOa, a tyrosine residue (Tyr356) blocking the substrate entrance in the latter model is observed [Kubitza 2018]; physiological function (Zonocerus variegatus expresses three flavin-dependent monooxygenase (ZvFMO) isoforms, ZvFMOa, ZvFMOc and ZvPNO, which contribute to a counterstrategy against pyrrolizidine alkaloids (PAs). PAs are protoxic compounds produced by some angiosperm lineages as a chemical defence against herbivores. While ZvPNO is the most potent isoform, ZvFMOa and ZvFMOc show a specific activity that is 8-300fold lower, depending on the PA substrate. N-Oxygenation of PAs and the accumulation of PA N-oxides within their haemolymph result in two evolutionary advantages for these insects: (1) they circumvent the defence mechanism of their food plants and (2) they can use PA N-oxides to protect themselves against predators, which cannot cope with the toxic PAs. Despite a high degree of sequence identity and a similar substrate spectrum, the three ZvFMO isoforms differ greatly in enzyme activity. PA N-oxygenase (ZvPNO) is the most active ZvFMO isoform) [Kubitza 2018]; physiological function (Zonocerus variegatus expresses three flavin-dependent monooxygenase (ZvFMO) isoforms, ZvFMOa, ZvFMOc and ZvPNO, which contribute to a counterstrategy against pyrrolizidine alkaloids (PAs). PAs are protoxic compounds produced by some angiosperm lineages as a chemical defence against herbivores. While ZvPNO is the most potent isoform, ZvFMOa and ZvFMOc show a specific activity that is 8-300fold lower, depending on the PA substrate. N-Oxygenation of PAs and the accumulation of PA N-oxides within their hemolymph result in two evolutionary advantages for these insects: (1) they circumvent the defence mechanism of their food plants and (2) they can use PA N-oxides to protect themselves against predators, which cannot cope with the toxic PAs. Despite a high degree of sequence identity and a similar substrate spectrum, the three ZvFMO isoforms differ greatly in enzyme activity. PA N-oxygenase (ZvPNO) is the most active ZvFMO isoform) [Kubitza 2018]
Source tissue in Zonocerus variegatus: fat body [Lindigkeit 1997]; hemolymph [Kubitza 2018]
Variants in Zonocerus variegatus: F307Y (site-directed mutagenesis, the ZvFMOa F307Y mutation results in a decline in specific activity by a factor of 0.81 in comparison to wild-type ZvFMOa) [Kubitza 2018]; F307Y/Y356A (site-directed mutagenesis, the ZvFMOa F307Y/Y356A double mutation results in an increase in specific activity by a factor of 1.51 in comparison to wild-type ZvFMOa) [Kubitza 2018]; F354V (site-directed mutagenesis, the ZvFMOa F354V mutation results in an increase in specific activity by a factor of 2.75 in comparison to wild-type ZvFMOa) [Kubitza 2018]; F354V/Y356A (site-directed mutagenesis, the ZvFMOa F354V/Y356A double mutation results in an increase in specific activity by a factor of 1.5 in comparison to wild-type ZvFMOa) [Kubitza 2018]; the beneficial effect of a more accessible substrate entry path might possibly be partly antagonized by a loss of substrate affinity when both bulky aromatic amino acids are exchanged for smaller substituents. The presence of proline within the ZvFMOa helix does not interfere with its potential role in substrate turnover [Kubitza 2018]; P388S (site-directed mutagenesis, the specific activity of this variant does not differ significantly from that of wild-type ZvFMOa) [Kubitza 2018]; Y356A (site-directed mutagenesis, the ZvFMOa Y356A mutation results in an increase in specific activity by a factor of 2.45 in comparison to wild-type ZvFMOa) [Kubitza 2018]
Subunits in Zonocerus variegatus: homodimer 2 * 47793, calculated from amino acid sequence [Wang 2012]; homodimer (HPLC-based size-exclusion chromatography (SEC) with refractive-index (RI) and multi-angle laser light-scattering (MALS) detectors, the isozyme ZvPNO shows a unique dimeric arrangement as well as small conformational changes within the active site. A unique flexible helix close to the active site is observed which is likely to be involved in substrate binding and/or product release. Symmetrical homodimers with twofold symmetry can be observed within the ZvPNO crystal structure with a distinct type of orientation) [Kubitza 2018]; FMO isozymes' structure analysis and comparisons, overview [Kubitza 2018]
Molecular weight in Zonocerus variegatus: 47793 2 * 47793, calculated from amino acid sequence [Wang 2012]; 91200 gel filtration [Wang 2012]
pH optimum in Zonocerus variegatus: 9 (assay at) [Kubitza 2018]
Temperature optimum in Zonocerus variegatus: 42 [Wang 2012]; 30 °C (assay at) [Kubitza 2018]
Crystal structure in Zonocerus variegatus: purified recombinant isozyme PA N-oxygenase (ZvFMOa), mixing of 6.5 mg/ml protein in 20 mM glycine-NaOH, pH 9.0, and 1 mM DTT with an equal amount of precipitant solution containing 20 mM bis-tris propane-NaOH, pH 7.5, 200 mM NaNO3, 22% w/v PEG 3000, 1 mM TMA-HCl, and 1 mM NADP+, equilibration against reservoir solution, 18°C, X-ray diffraction structure determiantion and analysis at 3.0 A resolution [Kubitza 2018]; purified recombinant isozyme PA N-oxygenase (ZvPNO) with bound FAD or in complex with FAD and NADP+, hanging drop vapour diffusion method, mixing of 5.6 mg/ml protein in 20 mM glycine-NaOH, pH 9.0, and 1 mM DTT with an equal amount of precipitant solution containing 20 mM Tris-HCl, pH 7.0, 200 mM MgCl2, and 15% w/v PEG 3350, with or without 1 mM NADP+, equilibration against reservoir solution, 18°C, X-ray diffraction structure determiantion and analysis at 1.6-1.89 A resolution [Kubitza 2018]
Cloning in Zonocerus variegatus: expressed in Escherichia coli BL21(DE3) cells [Wang 2012]; gene fmoa, recombinant expression of His6-tagged wild-type and mutant isozymes ZvPNO in Escherichia coli strain BL21(DE3) [Kubitza 2018]; gene pno, recombinant expression of His6-tagged isozyme ZvPNO in Escherichia coli strain BL21(DE3) [Kubitza 2018]
Purification in Zonocerus variegatus: Ni2+-NTA agarose column chromatography [Wang 2012]; recombinant His6-tagged isozyme ZvPNO from Escherichia coli strain BL21(DE3) by nickel affinity chromatography and gel filtration [Kubitza 2018]; recombinant His6-tagged wild-type and mutant isozymes ZvFMOa from Escherichia coli strain BL21(DE3) by nickel affinity chromatography and gel filtration [Kubitza 2018]
Names used in Zonocerus variegatus: PA N-oxygenase [Wang 2012, Kubitza 2018]; PNO [Wang 2012, Kubitza 2018]; flavin-dependent monooxygenase [Kubitza 2018]; fmoa [Kubitza 2018]; pyrrolizidine alkaloid N-oxygenase [Kubitza 2018]; ZvFMOa [Kubitza 2018]; ZvPNO [Kubitza 2018]
KM (mM) in Zonocerus variegatus: 0.00108 senecionine in 100 mM glycine/NaOH buffer pH 9.0, at 37°C [Wang 2012]; 0.00983 atropine in 100 mM glycine/NaOH buffer pH 9.0, at 37°C [Wang 2012]; 0.01193 monocrotaline in 100 mM glycine/NaOH buffer pH 9.0, at 37°C [Wang 2012]; 0.2639 heliotrine in 100 mM glycine/NaOH buffer pH 9.0, at 37°C [Wang 2012]; 0.8376 phalaenopsine in 100 mM glycine/NaOH buffer pH 9.0, at 37°C [Wang 2012]
kcat (1/s) in Zonocerus variegatus: 0.12 heliotrine in 100 mM glycine/NaOH buffer pH 9.0, at 37°C [Wang 2012]; 0.13 phalaenopsine in 100 mM glycine/NaOH buffer pH 9.0, at 37°C [Wang 2012]; 0.37 atropine in 100 mM glycine/NaOH buffer pH 9.0, at 37°C [Wang 2012]; 0.96 monocrotaline in 100 mM glycine/NaOH buffer pH 9.0, at 37°C [Wang 2012]; 0.99 senecionine in 100 mM glycine/NaOH buffer pH 9.0, at 37°C [Wang 2012]
pH Optimum in Zonocerus variegatus: 9 in potassium phosphate buffer (10 mM), Tris/HCl buffer (10 mM), and in glycine/NaOH buffer (100 mM) [Wang 2012]
kcat/KM (1/mM/s) in Zonocerus variegatus: 0.155 phalaenopsine in 100 mM glycine/NaOH buffer pH 9.0, at 37°C [Wang 2012]; 0.454 heliotrine in 100 mM glycine/NaOH buffer pH 9.0, at 37°C [Wang 2012]; 37.64 atropine in 100 mM glycine/NaOH buffer pH 9.0, at 37°C [Wang 2012]; 80.5 monocrotaline in 100 mM glycine/NaOH buffer pH 9.0, at 37°C [Wang 2012]; 916.7 senecionine in 100 mM glycine/NaOH buffer pH 9.0, at 37°C [Wang 2012]

Protein in Tyria jacobaeae: studied in [Lindigkeit 1997]; sno1 (Q8MP06) (sinnabar moth) [Naumann 2002]; sno1 (Q8MP06) [Sehlmeyer 2010]
Natural substrates and products in Tyria jacobaeae: the enzyme allows the larvae to feed on pyrrolizidine alkaloid-containing plants and to accumulate predation-deterrent pyrrolizidine alkaloids in the hemolymph [Naumann 2002]; senecionine + NADPH + O2 -> senecionine N-oxide + NADP+ + H2O [Sehlmeyer 2010]
Substrates and products in Tyria jacobaeae: axillaridine + NADPH + O2 -> axillaridine N-oxide + NADP+ + H2O (76% of the activity with senecionine) [Lindigkeit 1997]; axillarine + NADPH + O2 -> axillarine N-oxide + NADP+ + H2O (74% of the activity with senecionine) [Lindigkeit 1997]; heliotrine + NADPH + O2 -> heliotrine N-oxide + NADP+ + H2O [Lindigkeit 1997]; heliotrine + NADPH + O2 -> heliotrine N-oxide + NADP+ + H2O (25% of the activity with senecionine) [Lindigkeit 1997]; indicine + NADPH + O2 -> indicine N-oxide + NADP+ + H2O (35% of the activity with senecionine) [Lindigkeit 1997]; lycopsamine + NADPH + O2 -> lycopsamine N-oxide + NADP+ + H2O (20% of the activity with senecionine) [Lindigkeit 1997]; monocrotaline + NADPH + O2 -> monocrotaline N-oxide + NADP+ + H2O [Lindigkeit 1997]; monocrotaline + NADPH + O2 -> monocrotaline N-oxide + NADP+ + H2O (92% of the activity with senecionine) [Lindigkeit 1997]; the enzyme N-oxidizes only alkaloids with structural elements which are essential for hepatotoxic and genotoxic pyrrolizidine alkaloids, i.e. 1,2-double bond, esterification of the allylic hydroxyl group, presence of a second free or esterified hydroxyl group at carbon 7. No activity with: senkirkine, sarracine, supinine, phalaenopsine, retronecine, heliotridine, supinidine, isoretronecanol, nicotine, caffeine, tropane alkaloids, quinolizidine alkaloids, indole alkaloids, isoquinolines and synthetic heterocyclic tertiary amines [Lindigkeit 1997]; retrorsine + NADPH + O2 -> retrorsine N-oxide + NADP+ + H2O (97% of the activity with senecionine) [Lindigkeit 1997]; rinderine + NADPH + O2 -> rinderine N-oxide + NADP+ + H2O (23% of the activity with senecionine) [Lindigkeit 1997]; senecionine + NADPH + O2 -> senecionine N-oxide + NADP+ + H2O [Lindigkeit 1997, Naumann 2002]; seneciphylline + NADPH + O2 -> seneciphylline N-oxide + NADP+ + H2O (95% of the activity with senecionine) [Lindigkeit 1997]; senecivernine + NADPH + O2 -> senecivernine N-oxide + NADP+ + H2O (81% of the activity with senecionine) [Lindigkeit 1997]; triangularine + NADPH + O2 -> triangularine N-oxide + NADP+ + H2O (60% of the activity with senecionine) [Lindigkeit 1997]; axillarine + NADPH + O2 -> axillarine N-oxide + NADP+ + H2O (74% of the activity with senecionine, native enzyme. 83% of the activity with senecionine, recombinant enzyme) [Naumann 2002]; heliotrine + NADPH + O2 -> heliotrine N-oxide + NADP+ + H2O (25% of the activity with senecionine, native enzyme. 49% of the activity with senecionine, recombinant enzyme) [Naumann 2002]
Substrates and products in Tyria jacobaeae: monocrotaline + NADPH + O2 -> monocrotaline N-oxide + NADP+ + H2O (92% of the activity with senecionine, native enzyme. 94% of the activity with senecionine, recombinant enzyme) [Naumann 2002]; the enzyme is highly specific for toxic pyrrolizidine alkaloids. No activity with: senkirkine, dimethylaniline, L-Pro, caffeine, atropine, supinidine, retronecine, phalaenopsine [Naumann 2002]; seneciphylline + NADPH + O2 -> seneciphylline N-oxide + NADP+ + H2O (95% of the activity with senecionine, native enzyme. 93% of the activity with senecionine, recombinant enzyme) [Naumann 2002]
Cofactors in Tyria jacobaeae: FAD (molar apoenzyme/FAD ratio of 0.4) [Lindigkeit 1997]; NADPH (strictly dependent on, no reaction with NADH) [Lindigkeit 1997]; NADPH (dependent on) [Naumann 2002]; FAD [Sehlmeyer 2010]
KM in Tyria jacobaeae: 0.0013 mM for NADPH (pH 7.0, pH 37°C) [Lindigkeit 1997]; 0.0014 mM for senecionine (pH 7.0, 37°C) [Lindigkeit 1997]; 0.0125 mM for monocrotaline (pH 7.0, 37°C) [Lindigkeit 1997]; 0.284 mM for heliotrine (pH 7.0, 37°C) [Lindigkeit 1997]
Specific activity in Tyria jacobaeae: 4.67 µmol/min/mg [Lindigkeit 1997]
Localisation in Tyria jacobaeae: soluble [Lindigkeit 1997]
Source tissue in Tyria jacobaeae: hemolymph (from late instar larvae) [Lindigkeit 1997]; hemolymph [Naumann 2002]; larva (fat body and head) [Sehlmeyer 2010]
Subunits in Tyria jacobaeae: tetramer (4 * 51000, SDS-PAGE) [Lindigkeit 1997]
Molecular weight in Tyria jacobaeae: 51000 Da (4 * 51000, SDS-PAGE) [Lindigkeit 1997]; 200000 Da (gel filtration) [Lindigkeit 1997]
pH optimum in Tyria jacobaeae: 7 [Lindigkeit 1997]
Temperature optimum in Tyria jacobaeae: 40-45 °C [Lindigkeit 1997]
pI in Tyria jacobaeae: 4.9 (determination on an Ampholine PAGplate pH 3.5-9.5 using a horizantal electrophoresis system) [Lindigkeit 1997]
Cloning in Tyria jacobaeae: expression in active form in Escherichia coli BL21 [Naumann 2002]; the heterologous expression results in the formation of an insoluble and inactive protein. Despite the finding that protein solubilization and subsequent renaturation results in an active protein, the specific activity remains low. Active SNO is detected by using an an Sf9 insect cell expression system, but the yield of protein is too low for further biochemical characterization. Using an alignment of senecionine N-oxygenase of Tyria jacobaeae and of flavin-dependent monooxygenase-like sequences of the dipteran species Drosophila melanogaster and Anopheles gambiae, several new flavin-dependent monooxygenase sequences of arctiids and other Lepidoptera are idenified [Sehlmeyer 2010]
Names used in Tyria jacobaeae: oxygenase, senecionine N- [Naumann 2002]; senecionine N-oxygenase [Naumann 2002]; SNO [Naumann 2002]; TjSNO [Sehlmeyer 2010]

Protein in Arctia caja: studied in [Lindigkeit 1997]
Substrates and products in Arctia caja: axillaridine + NADPH + O2 -> axillaridine N-oxide + NADP+ + H2O (79% of the activity with senecionine) [Lindigkeit 1997]; axillarine + NADPH + O2 -> axillarine N-oxide + NADP+ + H2O (55% of the activity with senecionine) [Lindigkeit 1997]; heliotrine + NADPH + O2 -> heliotrine N-oxide + NADP+ + H2O (86% of the activity with senecionine) [Lindigkeit 1997]; indicine + NADPH + O2 -> indicine N-oxide + NADP+ + H2O (90% of the activity with senecionine) [Lindigkeit 1997]; lycopsamine + NADPH + O2 -> lycopsamine N-oxide + NADP+ + H2O (93% of the activity with senecionine) [Lindigkeit 1997]; monocrotaline + NADPH + O2 -> monocrotaline N-oxide + NADP+ + H2O (103% of the activity with senecionine) [Lindigkeit 1997]; the enzyme N-oxidizes only alkaloids with structural elements which are essential for hepatotoxic and genotoxic pyrrolizidine alkaloids, i.e. 1,2-double bond, esterification of the allylic hydroxyl group, presence of a second free or esterified hydroxyl group at carbon 7. No activity with: triangularine, senkirkine, sarracine, supinine, phalaenopsine, retronecine, heliotridine, supinidine, isoretronecanol, nicotine, caffeine, tropane alkaloids, quinolizidine alkaloids, indole alkaloids, isoquinolines and synthetic heterocyclic tertiary amines [Lindigkeit 1997]; retrorsine + NADPH + O2 -> retrorsine N-oxide + NADP+ + H2O (as active as senecionine) [Lindigkeit 1997]; rinderine + NADPH + O2 -> rinderine N-oxide + NADP+ + H2O (79% of the activity with senecionine) [Lindigkeit 1997]; senecionine + NADPH + O2 -> senecionine N-oxide + NADP+ + H2O [Lindigkeit 1997]; seneciphylline + NADPH + O2 -> seneciphylline N-oxide + NADP+ + H2O (117% of the activity with senecionine) [Lindigkeit 1997]; senecivernine + NADPH + O2 -> senecivernine N-oxide + NADP+ + H2O (107% of the activity with senecionine) [Lindigkeit 1997]
Cofactors in Arctia caja: NADPH (strictly dependent on) [Lindigkeit 1997]
KM in Arctia caja: 0.0048 mM for senecionine (pH 7.0, 37°C) [Lindigkeit 1997]; 0.0051 mM for monocrotaline (pH 7.0, 37°C) [Lindigkeit 1997]; 0.0186 mM for heliotrine (pH 7.0, 37°C) [Lindigkeit 1997]
Source tissue in Arctia caja: larva [Lindigkeit 1997]

Protein in Creatonotos transiens: studied in [Lindigkeit 1997]
Substrates and products in Creatonotos transiens: axillaridine + NADPH + O2 -> axillaridine N-oxide + NADP+ + H2O (93% of the activity with senecionine) [Lindigkeit 1997]; axillarine + NADPH + O2 -> axillarine N-oxide + NADP+ + H2O (38% of the activity with senecionine) [Lindigkeit 1997]; heliotrine + NADPH + O2 -> heliotrine N-oxide + NADP+ + H2O (115% of the activity with senecionine) [Lindigkeit 1997]; indicine + NADPH + O2 -> indicine N-oxide + NADP+ + H2O (78% of the activity with senecionine) [Lindigkeit 1997]; lycopsamine + NADPH + O2 -> lycopsamine N-oxide + NADP+ + H2O (75% of the activity with senecionine) [Lindigkeit 1997]; monocrotaline + NADPH + O2 -> monocrotaline N-oxide + NADP+ + H2O (110% of the activity with senecionine) [Lindigkeit 1997]; the enzyme N-oxidizes only alkaloids with structural elements which are essential for hepatotoxic and genotoxic pyrrolizidine alkaloids, i.e. 1,2-double bond, esterification of the allylic hydroxyl group, presence of a second free or esterified hydroxyl group at carbon 7. No activity with: triangularine, senkirkine, sarracine, supinine, phalaenopsine, retronecine, heliotridine, supinidine, isoretronecanol, nicotine, caffeine, tropane alkaloids, quinolizidine alkaloids, indole alkaloids, isoquinolines and synthetic heterocyclic tertiary amines [Lindigkeit 1997]; retrorsine + NADPH + O2 -> retrorsine N-oxide + NADP+ + H2O (93% of the activity with senecionine) [Lindigkeit 1997]; rinderine + NADPH + O2 -> rinderine N-oxide + NADP+ + H2O (81% of the activity with senecionine) [Lindigkeit 1997]; senecionine + NADPH + O2 -> senecionine N-oxide + NADP+ + H2O [Lindigkeit 1997]; seneciphylline + NADPH + O2 -> seneciphylline N-oxide + NADP+ + H2O (119% of the activity with senecionine) [Lindigkeit 1997]; senecivernine + NADPH + O2 -> senecivernine N-oxide + NADP+ + H2O (113% of the activity with senecionine) [Lindigkeit 1997]
Cofactors in Creatonotos transiens: NADPH (strictly dependent on) [Lindigkeit 1997]
KM in Creatonotos transiens: 0.0029 mM for monocrotaline (pH 7.0, 37°C) [Lindigkeit 1997]; 0.0031 mM for senecionine (pH 7.0, 37°C) [Lindigkeit 1997]; 0.0229 mM for heliotrine (pH 7.0, 37°C) [Lindigkeit 1997]
Source tissue in Creatonotos transiens: larva [Lindigkeit 1997]

Protein in Apantesis nevadensis geneura: pno (D6CHF2) [Sehlmeyer 2010]
Substrates and products in Apantesis nevadensis geneura: atropine + NADPH + O2 -> atropine N-oxide + NADP+ + H2O (21% of the activity with monocrotaline) [Sehlmeyer 2010]; axillarine + NADPH + O2 -> axillarine N-oxide + NADP+ + H2O (69% of the activity with monocrotaline) [Sehlmeyer 2010]; heliotrine + NADPH + O2 -> heliotrine N-oxide + NADP+ + H2O (49% of the activity with monocrotaline) [Sehlmeyer 2010]; monocrotaline + NADPH + O2 -> monocrotaline N-oxide + NADP+ + H2O [Sehlmeyer 2010]; the enzyme shows activity with glutathione (41% of the activity with monocrotaline) [Sehlmeyer 2010]; phalaenopsine + NADPH + O2 -> phalaenopsine N-oxide + NADP+ + H2O (19% of the activity with monocrotaline) [Sehlmeyer 2010]; rinderine + NADPH + O2 -> rinderine N-oxide + NADP+ + H2O (43% of the activity with monocrotaline) [Sehlmeyer 2010]; senecionine + NADPH + O2 -> senecionine N-oxide + NADP+ + H2O (61% of the activity with monocrotaline) [Sehlmeyer 2010]; seneciphylline + NADPH + O2 -> seneciphylline N-oxide + NADP+ + H2O (59% of the activity with monocrotaline) [Sehlmeyer 2010]
Specific activity in Apantesis nevadensis geneura: 3.3 µmol/min/mg (purified enzyme with senecionine as substrate) [Sehlmeyer 2010]
Source tissue in Apantesis nevadensis geneura: larva [Sehlmeyer 2010]
pH optimum in Apantesis nevadensis geneura: 8 (assay at) [Sehlmeyer 2010]
Temperature optimum in Apantesis nevadensis geneura: 37 °C (assay at) [Sehlmeyer 2010]
Cloning in Apantesis nevadensis geneura: expressing GgPNO without the signal peptide in at least a partially soluble and active form. Betaine is added to the medium and promotes its uptake by osmotic stress by sorbitol. Further improvements are achieved by coexpression with the Escherichia coli chaperones DnaK/DnaJ/GrpE by using the plasmid pRDKJG and by reducing the expression temperature to 4°C [Sehlmeyer 2010]
Names used in Apantesis nevadensis geneura: GgPNO [Sehlmeyer 2010]

Protein in Crotalaria scassellatii: studied in [Chang 1998]
Substrates and products in Crotalaria scassellatii: senecionine + NADPH + H+ + O2 -> senecionine N-oxide + NADP+ + H2O [Chang 1998]
Activators (+) in Crotalaria scassellatii: guanethidine (enhances activity) [Chang 1998]; Metyrapone (enhances activity) [Chang 1998]; n-octylamine (activity of solubilized enzyme is 1.6fold increased by 0.5 mM n-octylamine) [Chang 1998]
Inhibitors (-) in Crotalaria scassellatii: cytochrome c [Chang 1998]
Localisation in Crotalaria scassellatii: membrane (bound to) [Chang 1998]; not a microsomal enzyme [Chang 1998]
Source tissue in Crotalaria scassellatii: seedling [Chang 1998]
pH optimum in Crotalaria scassellatii: 7.5 (solubilized partially purified enzyme) [Chang 1998]
Temperature optimum in Crotalaria scassellatii: 40-45 °C (solubilized partially purified enzyme) [Chang 1998]
Thermal stability in Crotalaria scassellatii: 37 °C (20 min, solubilized enzyme is completely inactivated in absence of NADPH, preincubation the presence of NADPH has no effect) [Chang 1998]
Purification in Crotalaria scassellatii: partial [Chang 1998]

Protein in Amerila phaedra: studied in [Lindigkeit 1997]
Source tissue in Amerila phaedra: adult [Lindigkeit 1997]

Protein in Arctia intercalaris / Callimorpha dominula: studied in [Lindigkeit 1997]
Source tissue in Arctia intercalaris / Callimorpha dominula: larva [Lindigkeit 1997]

Protein in Idea leuconoe: studied in [Lindigkeit 1997]
Source tissue in Idea leuconoe: pupa [Lindigkeit 1997]

Protein in no activity in Spodoptera littoralis: studied in [Lindigkeit 1997]

References:
[Lindigkeit 1997] Lindigkeit, R.; Biller, A.; Buch, M.; Schiebel, H.M.; Boppre, M.; Hartmann, T. The two faces of pyrrolizidine alkaloids: the role of the tertiary amine and its N-oxide in chemical defense of insects with aquired alkaloids (1997), Eur. J. Biochem., 245, 626-636.
[Naumann 2002] Naumann, C.; Hartmann, T.; Ober, D. Evolutionary recruitment of a flavin-dependent monooxygenase for the detoxification of host plant-defended arctiid moth Tyria jacobaeae (2002), Proc. natl. Acad. Sci. USA, 99, 6085-6090.
[Chang 1998] Chang, A.; Hartmann, T. Solubilization and characterization of a senecionine N-oxygenase from Crotalaria scassellatii seedlings (1998), Phytochemistry, 49, 1859-1866.
[Sehlmeyer 2010] Sehlmeyer, S.; Wang, L.; Langel, D.; Heckel, D.G.; Mohagheghi, H.; Petschenka, G.; Ober, D. Flavin-dependent monooxygenases as a detoxification mechanism in insects: new insights from the arctiids (lepidoptera) (2010), PLoS ONE, 5, e10435.
[Wang 2012] Wang, L.; Beuerle, T.; Timbilla, J.; Ober, D. Independent recruitment of a flavin-dependent monooxygenase for safe accumulation of sequestered pyrrolizidine alkaloids in grasshoppers and moths (2012), PLoS ONE, 7, e31796.
[Kubitza 2018] Kubitza, C.; Faust, A.; Gutt, M.; Gaeth, L.; Ober, D.; Scheidig, A.J. Crystal structure of pyrrolizidine alkaloid N-oxygenase from the grasshopper Zonocerus variegatus (2018), Acta Crystallogr. Sect. D, 74, 422-432 .